Reaction: ATP:acylglycerol 3-phosphotransferase
KEGG reaction R02758

Equation:
ATP + 2-Acylglycerol <=> ADP + 2-Acyl-sn-glycerol 3-phosphate

Compounds:
* ATP (C00002, C10H16N5O13P3)
* ADP (C00008, C10H15N5O10P2)
* 2-Acylglycerol (C02112, C4H7O4R)
* 2-Acyl-sn-glycerol 3-phosphate (C03974, C4H8O7PR)

Substrate-product pairs:
* ATP / ADP (RC00002)
* 2-Acylglycerol / 2-Acyl-sn-glycerol 3-phosphate (RC00017)

Enzymes:
* acylglycerol kinase (EC 2.7.1.94)

Comment:
* see R02757 (1-acyl type reaction)
